MNXR112891: reaction in the MetaNetX namespace

Reaction: a secondary alcohol (MNXM728684) = Ketone (MNXM736418)
Not balanced or not checked.
Compounds:
- a secondary alcohol (MNXM728684; chebi:35681), CH2O*2, charge 0, SMILES [*]C([*])O
- Ketone (MNXM736418; keggC:C01450), CO*2, charge 0, SMILES [*]C([*])=O

The same reaction in each source database:
- KEGG R09468: Secondary alcohol <=> Ketone
